5-chloro-3-methyl-catechol degradation (MetaCyc pathway; reactions matched in BKMS-react)

- no enzyme assigned: 2-(2-chloro-4-methyl-5-oxofuran-2-yl)acetate = 2-methyl-cis-dienelactone + chloride + H+
   note: natural substrates
   ids: MetaCyc RXN-17091
- no enzyme assigned: 2-(2-chloro-4-methyl-5-oxofuran-2-yl)acetate = 2-methyl-trans-dienelactone + chloride + H+
   note: natural substrates
   ids: MetaCyc RXN-9904
- Chloromuconate cycloisomerase (EC 5.5.1.7): 2-(2-chloro-4-methyl-5-oxofuran-2-yl)acetate = 4-chloro-2-methyl-cis,cis-muconate + H+
   note: natural substrates
   ids: MetaCyc RXN-9905
-  (EC 1.13.11.M6): 5-chloro-3-methylcatechol + dioxygen = H+ + 4-chloro-2-methyl-cis,cis-muconate
   note: natural substrates
   ids: MetaCyc RXN-9902
Gene names in square brackets are Swiss-Prot proteins with that EC number.